RGL1 (ral guanine nucleotide dissociation stimulator-like 1)
Signalling relations curated in SPIKE. Organism: Homo sapiens.

Member of: RAL-GEFs (family)
Interacts with: RIT2 (Y2H) [PMID 17145710]; RIT1 (Y2H) [PMID 10545207, 17145710]; HSPG2 (IP) [PMID 16713569]; RASSF7 [PMID 10545207]; HRAS (Y2H) [PMID 17145710]; RNF7 [PMID 10545207]